Organism: Escherichia coli K-12 MG1655
General function: single-species biofilm formation
Specific function: May be involved in the biogenesis of curli organelles.

Gene Ontology
Function: biological adhesion; cell outer membrane; single-species biofilm formation

Protein: Curli production assembly/transport component CsgF (csgF, b1038, UniProt P0AE98)